Organism: Homo sapiens
Source: DIANA-TarBase

Experimentally supported targets (198):
EIF3D, PHF10, STAU1, SCD, CORO1C, TNFAIP3, SLC7A2, DCP2, PTPN1, HK1, QKI, TFPI2, ASB1, FUS, NF1, CD99, VAPB, FOXK1, RALGAPA1, MEIS2, SETD5, TP53INP1, SRRM2, CD47, DSE,
ZNF800, PPT1, HSPA14, PTAR1, CDK6, GYS1, TMEM184C, LIF, YAP1, KLHDC10, KIF5B, DNAJC13, UBAP1, IL13RA1, COL5A2, DEPP1, HDGF, RGS5, CDCP1, ORC5, MAPRE2, MEX3A, MAPK1, METAP2, OSTC,
PAIP1, DDX24, EID1, USP37, CPSF7, DSEL, SMURF2, RND3, ICMT, LRRC42, ZNF792, UBE2G1, IFIT1, ECHDC2, SLC23A2, ABLIM1, PHC2, LDHB, SPATA2, MRFAP1, RNF144B, ETNK1, USP24, TUBA1C, KIF13A,
PHF12, GREM1, SCD5, SCGN, TSEN15, STAG1, SUPT3H, COL6A2, SHANK2, LRATD2, SOBP, PLEKHB2, RCHY1, CDV3, CMPK1, PAICS, SEC13, NPTX2, HNRNPA2B1, ETS1, AKAP11, WDR75, WDR55, SOD2, DDHD1,
TRIP12, IFIH1, SLFN11, ATF7IP, CFAP298, VCF1, SMIM15, NHEJ1, ENO2, MDM2, TMED8, CLTC, SMIM17, SYNE1, SGO1, TBC1D24, CAPZA1, ADAR, APH1A, BTG2, TLR6, USP9X, IAPP, BACH1, UBTD2,
PANX1, RNF20, MINDY2, SLIT2, HNRNPUL2, TMOD3, ZFYVE16, CCDC171, TROAP, SUFU, RBM15B, UMPS, LYN, RGMB, PRKDC, BRWD1, TNKS, KPNA2, JMY, VEGFA, RABGAP1, TRA2B, RAPGEF2, TNRC6C, CAP1,
ARL5B, WNK1, TES, RIPK4, TPM3, NCOA3, PUM2, RBFOX2, SRSF2, LCOR, NUP160, RC3H1, USP22, WDR1, CCP110, DEK, PPARGC1B, RCAN1, LRIG3, EXT2, SFT2D2, C6orf62, DDX39B, SEC24C, PAPOLA,
CBX6, SRSF3, RBM26, C5orf15, OGT, XK, PRRC1, NKTR, INTS9, WASF2, CD81, BAZ2A, SRSF11, KCTD5, PHC3, GBF1, UBXN7, RUNX1, MME, MDN1, ARHGAP30, CMTM4, BLOC1S1

microRNA: hsa-miR-330-3p
